Dcstamp (MGI:MGI:1923016)
Organism: Mus musculus
Type: Gene Ontology causal activity model

Annotated activities:
- Dcstamp acts causally upstream of or within osteoclast fusion [direct assay: PMID 23980096]
- Dcstamp acts causally upstream of or within positive regulation of macrophage fusion [genetic interaction: PMID 22865856]